# SORCS1
Organism: Homo sapiens
Identifier: Q8WY21
Protein name: VPS10 domain-containing receptor SorCS1

Regulation collected from pathway and interaction resources:
- FURIN (Furin) acts on SORCS1 [HPRD, HPRD-phos; PMID 12482870]
- E2F4 (Transcription factor E2F4) regulates transcription of SORCS1 [HTRIdb; PMID 17531812]
- Cleavage at Arg110 by FURIN [HPRD; PMID 12482870]

Intercellular roles and location: cell surface, intracellular, plasma membrane transmembrane, receptor, transmembrane, transmembrane predicted